2-methylacetoacetanilide
Rattus norvegicus, Comparative Toxicogenomics Database, MeSH C586803

2-methylacetoacetanilide results in increased expression of mRNA:
- Ackr3, Adh7, Ahrr, Cyp1a1, Alas2, Aldh3a1, Areg, Arhgap28, Bdkrb2, Bmp4, Bmp5, Boc, Ccn1, Ccn2, Col1a1, Cpxm1, Creb3l1, Ctsk, Cxcl14, Cyp1b1, Dusp1, Egr1, F2r, F2rl2, Fbn1, Foxf1, Gata5, Hba-a2, Hba-a3, Hpse, Htra1, Igfbp4, Il1rl2, Itga11, Jun, Kdr, Mmp2, Mxra8, Pdgfra, Phlda1, Plagl1, Plau, Plekhh2, Ptgs2, Rcn3, Rnase6, Rnd3, Scp2, Scube3, Serpine1, Slco4a1, Spon1, Tgfb1i1, Tgfbi, Thbs1, Thbs2, Tiparp, Tnc, Tnfrsf12a (PMID 31673724)

2-methylacetoacetanilide results in decreased expression of mRNA:
- A2m, Actg2, Andpro, Cyp3a18, Des, H1f4, Krt20, Lrat, Mpst, Myh11, Olig1, P2rx1, Pgm5, Pi15, Plpp2, Psmb6, Rps10, S100a4, Scgb1d4, Scgb2a1, Slc6a8, Synpo2, Tspan8 (PMID 31673724)

2-methylacetoacetanilide results in increased expression of protein:
- Jun (PMID 31673724)
